PCMTD2 (Homo sapiens): relations recorded in Comparative Toxicogenomics Database
Pathway Commons computed the links between genes from records about chemicals. Many just mean that two genes share a chemical or a treatment in the cited papers.

PCMTD2 has its expression controlled by PIK3CA [PMID 20453058].
PCMTD2 is affected by 17beta-estradiol [PMID 31614463, 32145629]; 2,3,7,8-tetrachlorodibenzodioxine [PMID 22574217]; CGP 52608 [PMID 28238834]; Lactic Acid [PMID 30851411]; N(alpha)-methyl-L-tryptophan [PMID 31054353]; Resveratrol [PMID 23557933]; all-trans-retinoic acid [PMID 33167477]; bisphenol A [PMID 25181051, 29275510, 33296240]; butanal [PMID 26079696]; cisplatin [PMID 27392435]; cobalt dichloride [PMID 19320972]; cyclosporin A [PMID 20106945, 25562108]; hydrogen peroxide [PMID 18951874]; hydroquinone O-beta-D-glucopyranoside [PMID 17103032]; methylarsonous acid [PMID 24625837]; silicon dioxide [PMID 23806026, 25351596]; sodium arsenite [PMID 28595984]; sunitinib [PMID 31533062]; tert-butyl hydroperoxide [PMID 15336504]; valproic acid [PMID 17292431, 23179753, 25979313, 29154799]; vorinostat [PMID 27188386].
PCMTD2 is in a complex with RORA.